Unassigned in Escherichia coli W
Subsystem of iWFL_1372, a genome-scale metabolic model of Escherichia coli W. It holds 27 reactions and 37 genes.

reaction | equation | compartment | EC | gene rule | PMID
ACONIs: Aconitate isomerase (spontaneous) | Trans-Aconitate <=> Cis-Aconitate | cytosol | 5.3.3.7 | none (spontaneous) | -
ACONMT: Trans-aconitate methyltransferase | Trans-Aconitate + S-Adenosyl-L-methionine => E-3-carboxy-2-pentenedioate 6-methyl ester + S-Adenosyl-L-homocysteine | cytosol | 2.1.1.144 | tam | -
DSBCGT: DsbC:glutathione thiotransferase | Protein disulfide isomerase II (oxidized) + 2 Reduced glutathione => Protein disulfide isomerase II (reduced) + Oxidized glutathione | periplasm | - | dsbC | -
ALPATE160pp: Apolipoprotein N-acyltransferase (phosphatidylethanolamine, periplasm) | Applipoprotein + Phosphatidylethanolamine (dihexadecanoyl, n-C16:0) => 2-Acyl-sn-glycero-3-phosphoethanolamine (n-C16:0) + Lipoprotein | periplasm | - | lnt and lpp | -
ALPATG160pp: Apolipoprotein N-acyltransferase (phosphatidylglycerol, periplasm) | Applipoprotein + Phosphatidylglycerol (dihexadecanoyl, n-C16:0) => 2-Acyl-sn-glycero-3-phosphoglycerol (n-C16:0) + Lipoprotein | periplasm | - | lnt and lpp | -
CHOLD: Choline dehydrogenase | Choline + NAD+ => Betaine aldehyde + H+ + NADH | cytosol | 1.1.1.1 | betA | -
BETALDHx: Betaine-aldehyde dehydrogenase | Betaine aldehyde + H2O + NAD+ => Glycine betaine + 2 H+ + NADH | cytosol | 1.2.1.8 | betB | -
BETALDHy: Betaine-aldehyde dehydrogenase | Betaine aldehyde + H2O + NADP+ => Glycine betaine + 2 H+ + NADPH | cytosol | 1.2.1.8 | betB | -
CAT: Catalase | 2 Hydrogen peroxide => 2 H2O + O2 | cytosol | 1.11.1.21, 1.11.1.6 | katE or katG | - Closed in the default model.
CBMKr: Carbamate kinase | ATP + CO2 + Ammonium <=> ADP + Carbamoyl phosphate + 2 H+ | cytosol | 2.7.2.2 | ybcF or yahI or yqeA | -
CYANST: Cyanide sulfurtransferase | Hydrogen cyanide + Thiosulfate => H+ + Sulfite + Thiocyanate | cytosol | 2.8.1.1 | glpE | -
DSBDR: DsbD reductase | Fused thiol:disulfide interchange protein (oxidized) + Reduced thioredoxin => Fused thiol:disulfide interchange protein (reduced) + Oxidized thioredoxin | cytosol | - | (dipZ and trxC) or (dipZ and trxA) | -
DSBGGT: DsbG:glutathione thiotransferase | Periplasmic disulfide isomerase/thiol-disulphide oxidase (oxidized) + 2 Reduced glutathione => Periplasmic disulfide isomerase/thiol-disulphide oxidase (reduced) + Oxidized glutathione | periplasm | - | dsbG | -
FLDR2: Flavodoxin reductase (NADPH) | 2 Flavodoxin semi oxidized + NADPH => 2 Flavodoxin reduced + H+ + NADP+ | cytosol | - | (fldA and fpr) or (fldB and fpr) | -
GRXR: Glutaredoxin reductase | Glutaredoxin (oxidized) + 2 Reduced glutathione => Glutaredoxin (reduced) + Oxidized glutathione | cytosol | 1.8.4.2 | grxB or grxC or grxD or grxA | -
GTHPi_copy1: Glutathione peridoxase | 2 Reduced glutathione + Hydrogen peroxide => Oxidized glutathione + 2 H2O | cytosol | 1.11.1.9 | btuE | -
HCO3E: HCO3 equilibration reaction | CO2 + H2O <=> H+ + Bicarbonate | cytosol | 4.2.1.1 | can or cynT | -
DSBAO1: DsbA protein reoxidation reaction (aerobic) | Periplasmic protein disulfide isomerase I (reduced) [periplasm] + Ubiquinone-8 [cytosol] => Periplasmic protein disulfide isomerase I (oxidized) [periplasm] + Ubiquinol-8 [cytosol] | several | - | dsbA and dsdB | -
DSBAO2: DsbA protein reoxidation reaction (anaerobic) | Periplasmic protein disulfide isomerase I (reduced) [periplasm] + Menaquinone 8 [cytosol] => Periplasmic protein disulfide isomerase I (oxidized) [periplasm] + Menaquinol 8 [cytosol] | several | - | dsbA and dsdB | -
OXAMTC: Oxamate transcarbamoylase | Oxalureate + Phosphate => Carbamoyl phosphate + Oxamate | cytosol | 2.1.3.5 | - | -
PPTHpp: Phosphonate hydrogenase (periplasm) | H2O + Phosphonate => Hydrogen + Phosphate | periplasm | - | phoA | -
SELNPS: Selenophosphate synthase | ATP + H2O + Selenide => AMP + Phosphate + Selenophosphate | cytosol | 2.7.9.3 | selD | -
SPODM: Superoxide dismutase | 2 H+ + 2 Superoxide anion => Hydrogen peroxide + O2 | cytosol | 1.15.1.1 | sodA or sodB | - Closed in the default model.
SPODMpp: Superoxide dismutase | 2 H+ + 2 Superoxide anion => Hydrogen peroxide + O2 | periplasm | 1.15.1.1 | sodC | - Closed in the default model.
URIC: Uricase | 2 H2O + O2 + Urate => Allantoin + CO2 + Hydrogen peroxide | cytosol | 1.7.3.3 | - | -
THIORDXi: Hydrogen peroxide reductase (thioredoxin) | Hydrogen peroxide + Reduced thioredoxin => 2 H2O + Oxidized thioredoxin | cytosol | 1.11.1.15, 1.11.1.16 | (bcp and trxA) or (bcp and trxC) or btuE | -
FLDR: Flavodoxin reductase (NADPH) | Flavodoxin (oxidized) - obsolete + H+ + NADPH => Flavodoxin (reduced) - obsolete + NADP+ | cytosol | 1.19.1.1 | (ygfZ and bcsZ) or (fklB and bcsZ) | -

Genes: tam, dsbC, lnt, lpp, betB, betA, katE, katG, ybcF, yahI, yqeA, glpE, dipZ, trxC, trxA, dsbG, fldA, fpr, fldB, grxB, grxC, grxD, grxA, btuE, can, cynT, dsbA, dsdB, phoA, selD, sodA, sodB, sodC, bcp, ygfZ, bcsZ, fklB